palbinone
Rattus norvegicus, Comparative Toxicogenomics Database, MeSH C080910

Interactions in context:
- palbinone inhibits the reaction [Streptozocin results in increased expression of and results in increased cleavage of CASP1 protein] (PMID 32202043)
- palbinone inhibits the reaction [Streptozocin results in decreased activity of CAT protein] (PMID 32202043)
- palbinone inhibits the reaction [Streptozocin results in decreased expression of HMOX1 mRNA] (PMID 32202043)
- palbinone inhibits the reaction [Streptozocin results in increased expression of IL18 protein] (PMID 32202043)
- palbinone inhibits the reaction [Streptozocin results in increased expression of IL1B protein] (PMID 32202043)
- palbinone inhibits the reaction [Streptozocin results in decreased expression of INS1 protein] (PMID 32202043)
- palbinone inhibits the reaction [Streptozocin results in decreased expression of NFE2L2 mRNA] (PMID 32202043)
- palbinone inhibits the reaction [Streptozocin results in increased expression of NLRP3 protein] (PMID 32202043)
- palbinone inhibits the reaction [Streptozocin results in increased expression of PYCARD protein] (PMID 32202043)

Effects on cell and tissue processes:
- palbinone inhibits the reaction [Streptozocin results in decreased glutathione peroxidase activity], in Retina (PMID 32202043)
- palbinone inhibits the reaction [[Streptozocin affects lipid catabolic process] which results in increased abundance of Malondialdehyde], in Retina (PMID 32202043)
- palbinone inhibits the reaction [Streptozocin results in decreased superoxide dismutase activity], in Retina (PMID 32202043)
